MNXR118252: eugenyl beta-primeverosidase

Reaction: eugenol beta-primeveroside + H2O = eugenol + a 6-O-(beta-D-xylopyranosyl)-beta-D-glucopyranose
Mass and charge balanced.
Compounds:
- eugenol beta-primeveroside (MNXM17602; metacycM:CPD-14737), C21H30O11, charge 0, SMILES C=CCC1=CC(OC)=C(O[C@@H]2O[C@H](CO[C@@H]3OC[C@@H](O)[C@H](O)[C@H]3O)[C@@H](O)[C@H](O)[C@H]2O)C=C1
- H2O (WATER; mnx:WATER), H2O, charge 0, SMILES [H]O[H]
- eugenol (MNXM3594; chebi:4917), C10H12O2, charge 0, SMILES C=CCC1=CC(OC)=C(O)C=C1
- a 6-O-(beta-D-xylopyranosyl)-beta-D-glucopyranose (MNXM735231; chebi:16405), C11H20O10, charge 0, SMILES O[C@@H]1[C@@H](O)[C@H](O)O[C@H](CO[C@@H]2OC[C@@H](O)[C@H](O)[C@H]2O)[C@H]1O
EC numbers: 3.2.1.149 (beta-primeverosidase)

The same reaction in each source database:
- MetaCyc RXN-13695 (eugenyl beta-primeverosidase): eugenol beta-primeveroside + H2O => eugenol + primeverose
- ModelSEED rxn48341 (eugenyl beta-primeverosidase): H2O + eugenol O-beta-D-xylopyranosyl-(1->6)-O-beta-D-glucopyranoside = Eugenol + beta-Primeverose
